Regulator: D-glyceraldehyde
Type: small molecule
Organism: Homo sapiens
Identifier: CHEBI:17378

Targets:
D-glyceraldehyde (small molecule) up-regulates the activity of D-glyceraldehyde 3-phosphate(2-) (small molecule) as its precursor. PMID 24569995
D-glyceraldehyde (small molecule) up-regulates the activity of D-glycerate (small molecule) as its precursor. PMID 23444097